dacomitinib
Mus musculus, Comparative Toxicogenomics Database, MeSH C525726

Interactions in context:
- dacomitinib inhibits the reaction [EGFR protein results in increased phosphorylation of EGFR protein] (PMID 27491023)
